A drug group

## Class
* Antibacterial
* DG01966  Antitubercular

The drug group described above: Rifamycin antibiotic
KEGG drug group DG01598

## Members
* Rifampicin
* D00211  Rifampin (USP); Rifampicin (JP18/INN)  <JP/US>
* D08479  Rifampicin sodium
* Rifamycin
* D02549  Rifamycin (USAN/INN)
* D08480  Rifamycin sodium (USAN)
* D00424  Rifabutin (JAN/USP/INN)  <JP/US>
* D00879  Rifapentine (USAN/INN)  <US>
* D02554  Rifaximin (JAN/USAN/INN)  <JP/US>
* D02550  Rifalazil (USAN/INN)
* D02551  Rifametane (USAN/INN)
* D02552  Rifamexil (USAN/INN)
* D02553  Rifamide (USAN)
